Organism: Homo sapiens
Source: UniProt keyword, keyword

Members (326):
1. ABI1, ABL1, ACSL6, AFDN, AFF1, AFF4, ALG9, ALK, APPL2, ARHGAP20, ARHGAP26, ARHGEF12, ASIP, ASPSCR1, ASXL2, ATF1, ATP13A4, ATP8A2, ATXN7L3B, AUTS2, BBS9, BCAS3, BCAS4, BCL10, BCL11A, BCL2, BCL3, BCL6, BCL7A, BCL9, BCR, BIRC3, BRAF, BRCC3, BRD3, BRD4, BRWD3, BTG1, CARS1, CBFA2T3, CBFB, CCDC28A, CCDC34, CCDC6, CCND1, CD96, CDC5L, CDH11, CDH15, CDK12
2. CDKL5, CENPK, CEP43, CEP85L, CGNL1, CHCHD7, CHIC2, CHST11, CLPTM1, CMC4, CNTN4, CNTNAP2, CNTRL, COL1A1, COL1A2, COL4A5, COL4A6, CPA6, CREB1, CREB3L2, CREBBP, CRTC1, CTNNB1, DAB2IP, DCX, DDIT3, DDX6, DEK, DIRC1, DISC1, DNAAF4, DOCK3, DOCK8, EIF4E, ELF4, ELL, EML4, EOMES, EP300, EPS15, ERBB2, ERC1, ERG, ETV1, ETV6, EVI5, EWSR1, FBLN1, FBXO25, FCGR2B
3. FCRL4, FEV, FGFR1, FGFR1OP2, FGFR3, FHIT, FLI1, FNBP1, FOXO1, FOXO3, FOXO4, FOXP1, FOXP2, FRYL, FSTL3, FUS, GAS7, GDF6, GMPS, GOLGA5, GOPC, GRIN2A, GRIN2B, H4C4, HACE1, HAS2, HDAC9, HIP1, HLF, HMGA1, HMGA2, HOXA9, HSPBAP1, HUWE1, IGHA1, IGHG1, IGSF3, IKZF1, IL2, IL21R, IRF4, JAK2, JAZF1, KAT6A, KAT6B, KCNC2, KDM5A, KDSR, KIAA1549, KIRREL3
4. KLHDC8B, KMT2A, KNL1, LCK, LCP1, LHFPL6, LHX4, LIFR, LMNB1, LMO1, LMO2, LNP1, LPP, LRRC8A, LYL1, MACROD1, MAF, MALT1, MAML2, MAPK10, MBTD1, MDS2, MEAF6, MECOM, MECP2, MED13L, MET, MFHAS1, MIPOL1, MLF1, MLLT1, MLLT10, MLLT11, MLLT3, MLLT6, MN1, MRTFA, MRTFB, MSI2, MTCP1, MYC, MYH11, NAV3, NBEAP1, NCKIPSD, NCOA1, NCOA4, NEXMIF, NFKB2, NHEJ1
5. NKAIN2, NONO, NPAS3, NPM1, NR4A3, NRG1, NSD1, NSD2, NSD3, NTRK1, NUP214, NUP98, NUTM1, OBSCN, OFCC1, OLIG2, PATZ1, PAX3, PAX5, PAX7, PBX1, PCDH11Y, PCM1, PDE4DIP, PDGFB, PDGFRB, PDZD7, PGBD5, PHF1, PHF23, PICALM, PLAG1, PML, POU2AF1, PRCC, PRDM16, PRKX, PRKY, PSIP1, RABGAP1L, RAD51B, RANBP2, RAP1GDS1, RARA, RASSF8, RBM15, RELA, RERE, RET, RHOH
6. RNF139, RNF213, ROBO2, ROS1, RPL7A, RUNX1, RUNX1T1, SATB1, SATB2, SEC31A, SEPTIN11, SEPTIN9, SET, SFPQ, SH3GL1, SHANK3, SHROOM4, SIPA1L3, SLC49A4, SLC9A9, SNX3, SPECC1, SRGAP2, SRGAP3, SRY, SS18, SSX1, SSX2, STIL, STRADA, SUMO1, SUZ12, TAB2, TAF15, TAL1, TAL2, TCEA1, TCF3, TCL1A, TCL1B, TCTA, TET1, TFE3, TFG, TFPT, TGFB2, THADA, TLX1, TMEM114, TNFRSF17
7. TOP1, TP53BP1, TPM3, TPR, TRIM24, TRIM27, TRIM33, TRIP11, UBE2QL1, USP16, USP6, WDCP, WDR11, WT1, ZBTB16, ZC3H12D, ZFHX4, ZFTA, ZFYVE19, ZMYM2, ZMYM3, ZMYND11, ZNF320, ZNF41, ZNF521, ZNF81

Category: Chromosomal rearrangement